Dexamethasone (part 26 of 41)
Homo sapiens, Comparative Toxicogenomics Database, MeSH D003907

- [INS protein co-treated with Dexamethasone co-treated with 1-Methyl-3-isobutylxanthine co-treated with Indomethacin co-treated with bisphenol F] results in decreased expression of YARS1 mRNA (PMID 28628672)
- [INS protein co-treated with Dexamethasone co-treated with 1-Methyl-3-isobutylxanthine co-treated with Indomethacin co-treated with bisphenol F] results in decreased expression of YBX1 mRNA (PMID 28628672)
- [INS protein co-treated with Dexamethasone co-treated with 1-Methyl-3-isobutylxanthine co-treated with Indomethacin co-treated with bisphenol F] results in decreased expression of ZBTB20 mRNA (PMID 28628672)
- [INS protein co-treated with Dexamethasone co-treated with 1-Methyl-3-isobutylxanthine co-treated with Indomethacin co-treated with bisphenol F] results in decreased expression of ZCCHC17 mRNA (PMID 28628672)
- [INS protein co-treated with Dexamethasone co-treated with 1-Methyl-3-isobutylxanthine co-treated with Indomethacin co-treated with bisphenol F] results in decreased expression of ZFC3H1 mRNA (PMID 28628672)
- [INS protein co-treated with Dexamethasone co-treated with 1-Methyl-3-isobutylxanthine co-treated with Indomethacin co-treated with bisphenol F] results in decreased expression of ZFHX4 mRNA (PMID 28628672)
- [INS protein co-treated with Dexamethasone co-treated with 1-Methyl-3-isobutylxanthine co-treated with Indomethacin co-treated with bisphenol F] results in decreased expression of ZFP91 mRNA (PMID 28628672)
- [INS protein co-treated with Dexamethasone co-treated with 1-Methyl-3-isobutylxanthine co-treated with Indomethacin co-treated with bisphenol F] results in decreased expression of ZMIZ1 mRNA (PMID 28628672)
- [INS protein co-treated with Dexamethasone co-treated with 1-Methyl-3-isobutylxanthine co-treated with Indomethacin co-treated with bisphenol F] results in decreased expression of ZMYM3 mRNA (PMID 28628672)
- [INS protein co-treated with Dexamethasone co-treated with 1-Methyl-3-isobutylxanthine co-treated with Indomethacin co-treated with bisphenol F] results in decreased expression of ZNF225 mRNA (PMID 28628672)
- [INS protein co-treated with Dexamethasone co-treated with 1-Methyl-3-isobutylxanthine co-treated with Indomethacin co-treated with bisphenol F] results in decreased expression of ZNF23 mRNA (PMID 28628672)
- [INS protein co-treated with Dexamethasone co-treated with 1-Methyl-3-isobutylxanthine co-treated with Indomethacin co-treated with bisphenol F] results in decreased expression of ZNF263 mRNA (PMID 28628672)
- [INS protein co-treated with Dexamethasone co-treated with 1-Methyl-3-isobutylxanthine co-treated with Indomethacin co-treated with bisphenol F] results in decreased expression of ZNF266 mRNA (PMID 28628672)
- [INS protein co-treated with Dexamethasone co-treated with 1-Methyl-3-isobutylxanthine co-treated with Indomethacin co-treated with bisphenol F] results in decreased expression of ZNF281 mRNA (PMID 28628672)
- [INS protein co-treated with Dexamethasone co-treated with 1-Methyl-3-isobutylxanthine co-treated with Indomethacin co-treated with bisphenol F] results in decreased expression of ZNF384 mRNA (PMID 28628672)
- [INS protein co-treated with Dexamethasone co-treated with 1-Methyl-3-isobutylxanthine co-treated with Indomethacin co-treated with bisphenol F] results in decreased expression of ZNF544 mRNA (PMID 28628672)
- [INS protein co-treated with Dexamethasone co-treated with 1-Methyl-3-isobutylxanthine co-treated with Indomethacin co-treated with bisphenol F] results in decreased expression of ZNF559 mRNA (PMID 28628672)
- [INS protein co-treated with Dexamethasone co-treated with 1-Methyl-3-isobutylxanthine co-treated with Indomethacin co-treated with bisphenol F] results in decreased expression of ZNF587 mRNA (PMID 28628672)
- [INS protein co-treated with Dexamethasone co-treated with 1-Methyl-3-isobutylxanthine co-treated with Indomethacin co-treated with bisphenol F] results in decreased expression of ZNF600 mRNA (PMID 28628672)
- [INS protein co-treated with Dexamethasone co-treated with 1-Methyl-3-isobutylxanthine co-treated with Indomethacin co-treated with bisphenol F] results in decreased expression of ZNF652 mRNA (PMID 28628672)
- [INS protein co-treated with Dexamethasone co-treated with 1-Methyl-3-isobutylxanthine co-treated with Indomethacin co-treated with bisphenol F] results in decreased expression of ZNF682 mRNA (PMID 28628672)
- [INS protein co-treated with Dexamethasone co-treated with 1-Methyl-3-isobutylxanthine co-treated with Indomethacin co-treated with bisphenol F] results in decreased expression of ZNF692 mRNA (PMID 28628672)
- [INS protein co-treated with Dexamethasone co-treated with 1-Methyl-3-isobutylxanthine co-treated with Indomethacin co-treated with bisphenol F] results in decreased expression of ZNF738 mRNA (PMID 28628672)
- [INS protein co-treated with Dexamethasone co-treated with 1-Methyl-3-isobutylxanthine co-treated with Indomethacin co-treated with bisphenol F] results in decreased expression of ZNF767P mRNA (PMID 28628672)
- [INS protein co-treated with Dexamethasone co-treated with 1-Methyl-3-isobutylxanthine co-treated with Indomethacin co-treated with bisphenol F] results in decreased expression of ZNF85 mRNA (PMID 28628672)
- [INS protein co-treated with Dexamethasone co-treated with 1-Methyl-3-isobutylxanthine co-treated with Indomethacin co-treated with bisphenol F] results in decreased expression of ZNF875 mRNA (PMID 28628672)
- [INS protein co-treated with Dexamethasone co-treated with 1-Methyl-3-isobutylxanthine co-treated with Indomethacin co-treated with bisphenol F] results in decreased expression of ZNRF1 mRNA (PMID 28628672)
- [INS protein co-treated with Dexamethasone co-treated with 1-Methyl-3-isobutylxanthine co-treated with Indomethacin co-treated with bisphenol F] results in decreased expression of ZSCAN32 mRNA (PMID 28628672)
- [INS protein co-treated with Dexamethasone co-treated with 1-Methyl-3-isobutylxanthine co-treated with Indomethacin co-treated with bisphenol F] results in decreased expression of ZXDC mRNA (PMID 28628672)
- [INS protein co-treated with Dexamethasone co-treated with 1-Methyl-3-isobutylxanthine co-treated with Indomethacin co-treated with bisphenol F] results in decreased expression of ZZEF1 mRNA (PMID 28628672)
- [INS protein co-treated with Dexamethasone co-treated with 1-Methyl-3-isobutylxanthine co-treated with Indomethacin co-treated with bisphenol F] results in increased expression of INSIG2 mRNA (PMID 28628672)
- [INS protein co-treated with Dexamethasone co-treated with 1-Methyl-3-isobutylxanthine co-treated with Indomethacin co-treated with bisphenol F] results in increased expression of INTS3 mRNA (PMID 28628672)
- [INS protein co-treated with Dexamethasone co-treated with 1-Methyl-3-isobutylxanthine co-treated with Indomethacin co-treated with bisphenol F] results in increased expression of IPO13 mRNA (PMID 28628672)
- [INS protein co-treated with Dexamethasone co-treated with 1-Methyl-3-isobutylxanthine co-treated with Indomethacin co-treated with bisphenol F] results in increased expression of IRF5 mRNA (PMID 28628672)
- [INS protein co-treated with Dexamethasone co-treated with 1-Methyl-3-isobutylxanthine co-treated with Indomethacin co-treated with bisphenol F] results in increased expression of IRF9 mRNA (PMID 28628672)
- [INS protein co-treated with Dexamethasone co-treated with 1-Methyl-3-isobutylxanthine co-treated with Indomethacin co-treated with bisphenol F] results in increased expression of ISLR mRNA (PMID 28628672)
- [INS protein co-treated with Dexamethasone co-treated with 1-Methyl-3-isobutylxanthine co-treated with Indomethacin co-treated with bisphenol F] results in increased expression of ISYNA1 mRNA (PMID 28628672)
- [INS protein co-treated with Dexamethasone co-treated with 1-Methyl-3-isobutylxanthine co-treated with Indomethacin co-treated with bisphenol F] results in increased expression of ITFG1 mRNA (PMID 28628672)
- [INS protein co-treated with Dexamethasone co-treated with 1-Methyl-3-isobutylxanthine co-treated with Indomethacin co-treated with bisphenol F] results in increased expression of JADE1 mRNA (PMID 28628672)
- [INS protein co-treated with Dexamethasone co-treated with 1-Methyl-3-isobutylxanthine co-treated with Indomethacin co-treated with bisphenol F] results in increased expression of JAZF1 mRNA (PMID 28628672)
- [INS protein co-treated with Dexamethasone co-treated with 1-Methyl-3-isobutylxanthine co-treated with Indomethacin co-treated with bisphenol F] results in increased expression of JDP2 mRNA (PMID 28628672)
- [INS protein co-treated with Dexamethasone co-treated with 1-Methyl-3-isobutylxanthine co-treated with Indomethacin co-treated with bisphenol F] results in increased expression of JMJD8 mRNA (PMID 28628672)
- [INS protein co-treated with Dexamethasone co-treated with 1-Methyl-3-isobutylxanthine co-treated with Indomethacin co-treated with bisphenol F] results in increased expression of KCTD10 mRNA (PMID 28628672)
- [INS protein co-treated with Dexamethasone co-treated with 1-Methyl-3-isobutylxanthine co-treated with Indomethacin co-treated with bisphenol F] results in increased expression of KCTD17 mRNA (PMID 28628672)
- [INS protein co-treated with Dexamethasone co-treated with 1-Methyl-3-isobutylxanthine co-treated with Indomethacin co-treated with bisphenol F] results in increased expression of KDM1A mRNA (PMID 28628672)
- [INS protein co-treated with Dexamethasone co-treated with 1-Methyl-3-isobutylxanthine co-treated with Indomethacin co-treated with bisphenol F] results in increased expression of KIAA1143 mRNA (PMID 28628672)
- [INS protein co-treated with Dexamethasone co-treated with 1-Methyl-3-isobutylxanthine co-treated with Indomethacin co-treated with bisphenol F] results in increased expression of KLF2 mRNA (PMID 28628672)
- [INS protein co-treated with Dexamethasone co-treated with 1-Methyl-3-isobutylxanthine co-treated with Indomethacin co-treated with bisphenol F] results in increased expression of KLHDC9 mRNA (PMID 28628672)
- [INS protein co-treated with Dexamethasone co-treated with 1-Methyl-3-isobutylxanthine co-treated with Indomethacin co-treated with bisphenol F] results in increased expression of KNOP1 mRNA (PMID 28628672)
- [INS protein co-treated with Dexamethasone co-treated with 1-Methyl-3-isobutylxanthine co-treated with Indomethacin co-treated with bisphenol F] results in increased expression of KPNA6 mRNA (PMID 28628672)
- [INS protein co-treated with Dexamethasone co-treated with 1-Methyl-3-isobutylxanthine co-treated with Indomethacin co-treated with bisphenol F] results in increased expression of LAMTOR5 mRNA (PMID 28628672)
- [INS protein co-treated with Dexamethasone co-treated with 1-Methyl-3-isobutylxanthine co-treated with Indomethacin co-treated with bisphenol F] results in increased expression of LBR mRNA (PMID 28628672)
- [INS protein co-treated with Dexamethasone co-treated with 1-Methyl-3-isobutylxanthine co-treated with Indomethacin co-treated with bisphenol F] results in increased expression of LEMD2 mRNA (PMID 28628672)
- [INS protein co-treated with Dexamethasone co-treated with 1-Methyl-3-isobutylxanthine co-treated with Indomethacin co-treated with bisphenol F] results in increased expression of LEPROTL1 mRNA (PMID 28628672)
- [INS protein co-treated with Dexamethasone co-treated with 1-Methyl-3-isobutylxanthine co-treated with Indomethacin co-treated with bisphenol F] results in increased expression of LFNG mRNA (PMID 28628672)
- [INS protein co-treated with Dexamethasone co-treated with 1-Methyl-3-isobutylxanthine co-treated with Indomethacin co-treated with bisphenol F] results in increased expression of LGR6 mRNA (PMID 28628672)
- [INS protein co-treated with Dexamethasone co-treated with 1-Methyl-3-isobutylxanthine co-treated with Indomethacin co-treated with bisphenol F] results in increased expression of LHFPL6 mRNA (PMID 28628672)
- [INS protein co-treated with Dexamethasone co-treated with 1-Methyl-3-isobutylxanthine co-treated with Indomethacin co-treated with bisphenol F] results in increased expression of LINC00339 mRNA (PMID 28628672)
- [INS protein co-treated with Dexamethasone co-treated with 1-Methyl-3-isobutylxanthine co-treated with Indomethacin co-treated with bisphenol F] results in increased expression of LIPC mRNA (PMID 28628672)
- [INS protein co-treated with Dexamethasone co-treated with 1-Methyl-3-isobutylxanthine co-treated with Indomethacin co-treated with bisphenol F] results in increased expression of LPCAT1 mRNA (PMID 28628672)
- [INS protein co-treated with Dexamethasone co-treated with 1-Methyl-3-isobutylxanthine co-treated with Indomethacin co-treated with bisphenol F] results in increased expression of LPCAT2 mRNA (PMID 28628672)
- [INS protein co-treated with Dexamethasone co-treated with 1-Methyl-3-isobutylxanthine co-treated with Indomethacin co-treated with bisphenol F] results in increased expression of LPGAT1 mRNA (PMID 28628672)
- [INS protein co-treated with Dexamethasone co-treated with 1-Methyl-3-isobutylxanthine co-treated with Indomethacin co-treated with bisphenol F] results in increased expression of LRP10 mRNA (PMID 28628672)
- [INS protein co-treated with Dexamethasone co-treated with 1-Methyl-3-isobutylxanthine co-treated with Indomethacin co-treated with bisphenol F] results in increased expression of LRRN3 mRNA (PMID 28628672)
- [INS protein co-treated with Dexamethasone co-treated with 1-Methyl-3-isobutylxanthine co-treated with Indomethacin co-treated with bisphenol F] results in increased expression of LRSAM1 mRNA (PMID 28628672)
- [INS protein co-treated with Dexamethasone co-treated with 1-Methyl-3-isobutylxanthine co-treated with Indomethacin co-treated with bisphenol F] results in increased expression of LSM14A mRNA (PMID 28628672)
- [INS protein co-treated with Dexamethasone co-treated with 1-Methyl-3-isobutylxanthine co-treated with Indomethacin co-treated with bisphenol F] results in increased expression of LSM5 mRNA (PMID 28628672)
- [INS protein co-treated with Dexamethasone co-treated with 1-Methyl-3-isobutylxanthine co-treated with Indomethacin co-treated with bisphenol F] results in increased expression of LTBP3 mRNA (PMID 28628672)
- [INS protein co-treated with Dexamethasone co-treated with 1-Methyl-3-isobutylxanthine co-treated with Indomethacin co-treated with bisphenol F] results in increased expression of LUM mRNA (PMID 28628672)
- [INS protein co-treated with Dexamethasone co-treated with 1-Methyl-3-isobutylxanthine co-treated with Indomethacin co-treated with bisphenol F] results in increased expression of LYSMD1 mRNA (PMID 28628672)
- [INS protein co-treated with Dexamethasone co-treated with 1-Methyl-3-isobutylxanthine co-treated with Indomethacin co-treated with bisphenol F] results in increased expression of LZIC mRNA (PMID 28628672)
- [INS protein co-treated with Dexamethasone co-treated with 1-Methyl-3-isobutylxanthine co-treated with Indomethacin co-treated with bisphenol F] results in increased expression of LZTS2 mRNA (PMID 28628672)
- [INS protein co-treated with Dexamethasone co-treated with 1-Methyl-3-isobutylxanthine co-treated with Indomethacin co-treated with bisphenol F] results in increased expression of MAGT1 mRNA (PMID 28628672)
- [INS protein co-treated with Dexamethasone co-treated with 1-Methyl-3-isobutylxanthine co-treated with Indomethacin co-treated with bisphenol F] results in increased expression of MAMDC2 mRNA (PMID 28628672)
- [INS protein co-treated with Dexamethasone co-treated with 1-Methyl-3-isobutylxanthine co-treated with Indomethacin co-treated with bisphenol F] results in increased expression of MAN2A2 mRNA (PMID 28628672)
- [INS protein co-treated with Dexamethasone co-treated with 1-Methyl-3-isobutylxanthine co-treated with Indomethacin co-treated with bisphenol F] results in increased expression of MAN2B2 mRNA (PMID 28628672)
- [INS protein co-treated with Dexamethasone co-treated with 1-Methyl-3-isobutylxanthine co-treated with Indomethacin co-treated with bisphenol F] results in increased expression of MANBA mRNA (PMID 28628672)
- [INS protein co-treated with Dexamethasone co-treated with 1-Methyl-3-isobutylxanthine co-treated with Indomethacin co-treated with bisphenol F] results in increased expression of MAOB mRNA (PMID 28628672)
- [INS protein co-treated with Dexamethasone co-treated with 1-Methyl-3-isobutylxanthine co-treated with Indomethacin co-treated with bisphenol F] results in increased expression of MAPK7 mRNA (PMID 28628672)
- [INS protein co-treated with Dexamethasone co-treated with 1-Methyl-3-isobutylxanthine co-treated with Indomethacin co-treated with bisphenol F] results in increased expression of MAPKAPK2 mRNA (PMID 28628672)
- [INS protein co-treated with Dexamethasone co-treated with 1-Methyl-3-isobutylxanthine co-treated with Indomethacin co-treated with bisphenol F] results in increased expression of MARCHF2 mRNA (PMID 28628672)
- [INS protein co-treated with Dexamethasone co-treated with 1-Methyl-3-isobutylxanthine co-treated with Indomethacin co-treated with bisphenol F] results in increased expression of MARCHF6 mRNA (PMID 28628672)
- [INS protein co-treated with Dexamethasone co-treated with 1-Methyl-3-isobutylxanthine co-treated with Indomethacin co-treated with bisphenol F] results in increased expression of MARCKSL1 mRNA (PMID 28628672)
- [INS protein co-treated with Dexamethasone co-treated with 1-Methyl-3-isobutylxanthine co-treated with Indomethacin co-treated with bisphenol F] results in increased expression of MBD2 mRNA (PMID 28628672)
- [INS protein co-treated with Dexamethasone co-treated with 1-Methyl-3-isobutylxanthine co-treated with Indomethacin co-treated with bisphenol F] results in increased expression of MBOAT7 mRNA (PMID 28628672)
- [INS protein co-treated with Dexamethasone co-treated with 1-Methyl-3-isobutylxanthine co-treated with Indomethacin co-treated with bisphenol F] results in increased expression of MBTPS1 mRNA (PMID 28628672)
- [INS protein co-treated with Dexamethasone co-treated with 1-Methyl-3-isobutylxanthine co-treated with Indomethacin co-treated with bisphenol F] results in increased expression of MCRS1 mRNA (PMID 28628672)
- [INS protein co-treated with Dexamethasone co-treated with 1-Methyl-3-isobutylxanthine co-treated with Indomethacin co-treated with bisphenol F] results in increased expression of MEA1 mRNA (PMID 28628672)
- [INS protein co-treated with Dexamethasone co-treated with 1-Methyl-3-isobutylxanthine co-treated with Indomethacin co-treated with bisphenol F] results in increased expression of MED18 mRNA (PMID 28628672)
- [INS protein co-treated with Dexamethasone co-treated with 1-Methyl-3-isobutylxanthine co-treated with Indomethacin co-treated with bisphenol F] results in increased expression of MED20 mRNA (PMID 28628672)
- [INS protein co-treated with Dexamethasone co-treated with 1-Methyl-3-isobutylxanthine co-treated with Indomethacin co-treated with bisphenol F] results in increased expression of MED4 mRNA (PMID 28628672)
- [INS protein co-treated with Dexamethasone co-treated with 1-Methyl-3-isobutylxanthine co-treated with Indomethacin co-treated with bisphenol F] results in increased expression of MED7 mRNA (PMID 28628672)
- [INS protein co-treated with Dexamethasone co-treated with 1-Methyl-3-isobutylxanthine co-treated with Indomethacin co-treated with bisphenol F] results in increased expression of MEIS1 mRNA (PMID 28628672)
- [INS protein co-treated with Dexamethasone co-treated with 1-Methyl-3-isobutylxanthine co-treated with Indomethacin co-treated with bisphenol F] results in increased expression of MFAP4 mRNA (PMID 28628672)
- [INS protein co-treated with Dexamethasone co-treated with 1-Methyl-3-isobutylxanthine co-treated with Indomethacin co-treated with bisphenol F] results in increased expression of MFGE8 mRNA (PMID 28628672)
- [INS protein co-treated with Dexamethasone co-treated with 1-Methyl-3-isobutylxanthine co-treated with Indomethacin co-treated with bisphenol F] results in increased expression of MGAT1 mRNA (PMID 28628672)
- [INS protein co-treated with Dexamethasone co-treated with 1-Methyl-3-isobutylxanthine co-treated with Indomethacin co-treated with bisphenol F] results in increased expression of MGAT2 mRNA (PMID 28628672)
- [INS protein co-treated with Dexamethasone co-treated with 1-Methyl-3-isobutylxanthine co-treated with Indomethacin co-treated with bisphenol F] results in increased expression of MIEN1 mRNA (PMID 28628672)
- [INS protein co-treated with Dexamethasone co-treated with 1-Methyl-3-isobutylxanthine co-treated with Indomethacin co-treated with bisphenol F] results in increased expression of MIX23 mRNA (PMID 28628672)
- [INS protein co-treated with Dexamethasone co-treated with 1-Methyl-3-isobutylxanthine co-treated with Indomethacin co-treated with bisphenol F] results in increased expression of MLEC mRNA (PMID 28628672)
- [INS protein co-treated with Dexamethasone co-treated with 1-Methyl-3-isobutylxanthine co-treated with Indomethacin co-treated with bisphenol F] results in increased expression of MLF2 mRNA (PMID 28628672)
- [INS protein co-treated with Dexamethasone co-treated with 1-Methyl-3-isobutylxanthine co-treated with Indomethacin co-treated with bisphenol F] results in increased expression of MMGT1 mRNA (PMID 28628672)
- [INS protein co-treated with Dexamethasone co-treated with 1-Methyl-3-isobutylxanthine co-treated with Indomethacin co-treated with bisphenol F] results in increased expression of MMP11 mRNA (PMID 28628672)
- [INS protein co-treated with Dexamethasone co-treated with 1-Methyl-3-isobutylxanthine co-treated with Indomethacin co-treated with bisphenol F] results in increased expression of MOB3A mRNA (PMID 28628672)
- [INS protein co-treated with Dexamethasone co-treated with 1-Methyl-3-isobutylxanthine co-treated with Indomethacin co-treated with bisphenol F] results in increased expression of MORN1 mRNA (PMID 28628672)
- [INS protein co-treated with Dexamethasone co-treated with 1-Methyl-3-isobutylxanthine co-treated with Indomethacin co-treated with bisphenol F] results in increased expression of MPIG6B mRNA (PMID 28628672)
- [INS protein co-treated with Dexamethasone co-treated with 1-Methyl-3-isobutylxanthine co-treated with Indomethacin co-treated with bisphenol F] results in increased expression of MPZL1 mRNA (PMID 28628672)
- [INS protein co-treated with Dexamethasone co-treated with 1-Methyl-3-isobutylxanthine co-treated with Indomethacin co-treated with bisphenol F] results in increased expression of MROH1 mRNA (PMID 28628672)
- [INS protein co-treated with Dexamethasone co-treated with 1-Methyl-3-isobutylxanthine co-treated with Indomethacin co-treated with bisphenol F] results in increased expression of MRPL19 mRNA (PMID 28628672)
- [INS protein co-treated with Dexamethasone co-treated with 1-Methyl-3-isobutylxanthine co-treated with Indomethacin co-treated with bisphenol F] results in increased expression of MRPL22 mRNA (PMID 28628672)
- [INS protein co-treated with Dexamethasone co-treated with 1-Methyl-3-isobutylxanthine co-treated with Indomethacin co-treated with bisphenol F] results in increased expression of MRPL33 mRNA (PMID 28628672)
- [INS protein co-treated with Dexamethasone co-treated with 1-Methyl-3-isobutylxanthine co-treated with Indomethacin co-treated with bisphenol F] results in increased expression of MRPL48 mRNA (PMID 28628672)
- [INS protein co-treated with Dexamethasone co-treated with 1-Methyl-3-isobutylxanthine co-treated with Indomethacin co-treated with bisphenol F] results in increased expression of MRPL51 mRNA (PMID 28628672)
- [INS protein co-treated with Dexamethasone co-treated with 1-Methyl-3-isobutylxanthine co-treated with Indomethacin co-treated with bisphenol F] results in increased expression of MRPS14 mRNA (PMID 28628672)
- [INS protein co-treated with Dexamethasone co-treated with 1-Methyl-3-isobutylxanthine co-treated with Indomethacin co-treated with bisphenol F] results in increased expression of MRPS17 mRNA (PMID 28628672)
- [INS protein co-treated with Dexamethasone co-treated with 1-Methyl-3-isobutylxanthine co-treated with Indomethacin co-treated with bisphenol F] results in increased expression of MRPS18B mRNA (PMID 28628672)
- [INS protein co-treated with Dexamethasone co-treated with 1-Methyl-3-isobutylxanthine co-treated with Indomethacin co-treated with bisphenol F] results in increased expression of MRPS22 mRNA (PMID 28628672)
- [INS protein co-treated with Dexamethasone co-treated with 1-Methyl-3-isobutylxanthine co-treated with Indomethacin co-treated with bisphenol F] results in increased expression of MRPS28 mRNA (PMID 28628672)
- [INS protein co-treated with Dexamethasone co-treated with 1-Methyl-3-isobutylxanthine co-treated with Indomethacin co-treated with bisphenol F] results in increased expression of MSANTD4 mRNA (PMID 28628672)
- [INS protein co-treated with Dexamethasone co-treated with 1-Methyl-3-isobutylxanthine co-treated with Indomethacin co-treated with bisphenol F] results in increased expression of MSRB2 mRNA (PMID 28628672)
- [INS protein co-treated with Dexamethasone co-treated with 1-Methyl-3-isobutylxanthine co-treated with Indomethacin co-treated with bisphenol F] results in increased expression of MTA2 mRNA (PMID 28628672)
- [INS protein co-treated with Dexamethasone co-treated with 1-Methyl-3-isobutylxanthine co-treated with Indomethacin co-treated with bisphenol F] results in increased expression of MTARC2 mRNA (PMID 28628672)
- [INS protein co-treated with Dexamethasone co-treated with 1-Methyl-3-isobutylxanthine co-treated with Indomethacin co-treated with bisphenol F] results in increased expression of MTMR12 mRNA (PMID 28628672)
- [INS protein co-treated with Dexamethasone co-treated with 1-Methyl-3-isobutylxanthine co-treated with Indomethacin co-treated with bisphenol F] results in increased expression of MTREX mRNA (PMID 28628672)
- [INS protein co-treated with Dexamethasone co-treated with 1-Methyl-3-isobutylxanthine co-treated with Indomethacin co-treated with bisphenol F] results in increased expression of MTURN mRNA (PMID 28628672)
- [INS protein co-treated with Dexamethasone co-treated with 1-Methyl-3-isobutylxanthine co-treated with Indomethacin co-treated with bisphenol F] results in increased expression of MUL1 mRNA (PMID 28628672)
- [INS protein co-treated with Dexamethasone co-treated with 1-Methyl-3-isobutylxanthine co-treated with Indomethacin co-treated with bisphenol F] results in increased expression of MXRA5 mRNA (PMID 28628672)
- [INS protein co-treated with Dexamethasone co-treated with 1-Methyl-3-isobutylxanthine co-treated with Indomethacin co-treated with bisphenol F] results in increased expression of MXRA8 mRNA (PMID 28628672)
- [INS protein co-treated with Dexamethasone co-treated with 1-Methyl-3-isobutylxanthine co-treated with Indomethacin co-treated with bisphenol F] results in increased expression of MYEOV2 mRNA (PMID 28628672)
- [INS protein co-treated with Dexamethasone co-treated with 1-Methyl-3-isobutylxanthine co-treated with Indomethacin co-treated with bisphenol F] results in increased expression of MYO1D mRNA (PMID 28628672)
- [INS protein co-treated with Dexamethasone co-treated with 1-Methyl-3-isobutylxanthine co-treated with Indomethacin co-treated with bisphenol F] results in increased expression of NAB1 mRNA (PMID 28628672)
- [INS protein co-treated with Dexamethasone co-treated with 1-Methyl-3-isobutylxanthine co-treated with Indomethacin co-treated with bisphenol F] results in increased expression of NACC2 mRNA (PMID 28628672)
- [INS protein co-treated with Dexamethasone co-treated with 1-Methyl-3-isobutylxanthine co-treated with Indomethacin co-treated with bisphenol F] results in increased expression of NAP1L4 mRNA (PMID 28628672)
- [INS protein co-treated with Dexamethasone co-treated with 1-Methyl-3-isobutylxanthine co-treated with Indomethacin co-treated with bisphenol F] results in increased expression of NAPG mRNA (PMID 28628672)
- [INS protein co-treated with Dexamethasone co-treated with 1-Methyl-3-isobutylxanthine co-treated with Indomethacin co-treated with bisphenol F] results in increased expression of NCSTN mRNA (PMID 28628672)
- [INS protein co-treated with Dexamethasone co-treated with 1-Methyl-3-isobutylxanthine co-treated with Indomethacin co-treated with bisphenol F] results in increased expression of ND2 mRNA (PMID 28628672)
- [INS protein co-treated with Dexamethasone co-treated with 1-Methyl-3-isobutylxanthine co-treated with Indomethacin co-treated with bisphenol F] results in increased expression of ND5 mRNA (PMID 28628672)
- [INS protein co-treated with Dexamethasone co-treated with 1-Methyl-3-isobutylxanthine co-treated with Indomethacin co-treated with bisphenol F] results in increased expression of NDN mRNA (PMID 28628672)
- [INS protein co-treated with Dexamethasone co-treated with 1-Methyl-3-isobutylxanthine co-treated with Indomethacin co-treated with bisphenol F] results in increased expression of NDUFA3 mRNA (PMID 28628672)
- [INS protein co-treated with Dexamethasone co-treated with 1-Methyl-3-isobutylxanthine co-treated with Indomethacin co-treated with bisphenol F] results in increased expression of NDUFAF8 mRNA (PMID 28628672)
- [INS protein co-treated with Dexamethasone co-treated with 1-Methyl-3-isobutylxanthine co-treated with Indomethacin co-treated with bisphenol F] results in increased expression of NDUFB1 mRNA (PMID 28628672)
- [INS protein co-treated with Dexamethasone co-treated with 1-Methyl-3-isobutylxanthine co-treated with Indomethacin co-treated with bisphenol F] results in increased expression of NDUFB2 mRNA (PMID 28628672)
- [INS protein co-treated with Dexamethasone co-treated with 1-Methyl-3-isobutylxanthine co-treated with Indomethacin co-treated with bisphenol F] results in increased expression of NDUFC2 mRNA (PMID 28628672)
